Curated chemical-gene interactions, Comparative Toxicogenomics Database
Organism: Rodentia

The compound results in increased localization of protein:
- PRKCA, PRKCB, PRKCD, PRKCQ (PMID 15843515)

Effects on cell and tissue processes:
- Calcium affects the reaction [the compound results in increased protein kinase C activity], in Epidermis (PMID 2706741)
- Calcium affects the reaction [the compound results in increased protein kinase C activity], in Liver (PMID 2706741)
- Calcium promotes the reaction [the compound results in increased protein kinase C activity], in Brain (PMID 2706741)
- [Chlordan co-treated with the compound] results in increased protein kinase C activity, in Brain (PMID 2706741)
- Phosphatidylserines affects the reaction [Calcium promotes the reaction [the compound results in increased protein kinase C activity]], in Brain (PMID 2706741)
- Quercetin inhibits the reaction [the compound results in increased protein kinase C activity], in Brain (PMID 2706741)
- the compound results in increased protein kinase C activity, in Brain (PMID 2706741)
- the compound results in increased protein kinase C activity, in Epidermis (PMID 2706741)
- the compound results in increased protein kinase C activity, in Liver (PMID 2706741)

Compound: Tetradecanoylphorbol Acetate (MeSH D013755)
